Organism: Homo sapiens

Regulation collected from pathway and interaction resources:
1. MAP4K4 (Mitogen-activated protein kinase kinase kinase kinase 4) acts on [this gene product] [HPRD, Lit-BM-17, PhosphoPoint; PMID 12387898]
2. Signalling regulators without a cited paper, each activates [this gene product]: NFATC2 [Wang]
3. AR (Androgen receptor) regulates transcription of [this gene product] [HTRIdb; PMID 20610535]
4. FOXP3 (Forkhead box protein P3) regulates transcription of [this gene product] [HTRIdb; PMID 20554955]
5. hsa-miR-373-3p targets the mRNA of [this gene product] [miRecords; PMID 15685193]
6. Binding partners, no direction known: GBP1 [HINT, IntAct; PMID 21151871, 33961781]; GBP2 [HINT, IntAct; PMID 21151871, 33961781]

Intercellular roles and location: intracellular, transmembrane, transmembrane predicted

Target: GBP3
Identifier: Q9H0R5
Protein name: Guanylate-binding protein 3